prpf8 (ZFIN:ZDB-GENE-030131-577)
GO-CAM causal activity model. Organism: Danio rerio.

Annotated activities:
- prpf8 acts causally upstream of or within spliceosomal tri-snRNP complex assembly [PMID 23714367]